RHEA:16249: glucose-6-phosphate 1-epimerase

Enzyme classification: EC 5.1.3.15, glucose-6-phosphate 1-epimerase
Equation: alpha-D-glucose 6-phosphate = beta-D-glucose 6-phosphate
Left side:
- alpha-D-glucose 6-phosphate [α-D-glucose 6-phosphate(2−)]: CHEBI:58225; formula C6H11O9P, charge -2; SMILES O=P([O-])([O-])OC[C@H]1O[C@H](O)[C@H](O)[C@@H](O)[C@@H]1O
Right side:
- beta-D-glucose 6-phosphate [β-D-glucose 6-phosphate(2−)]: CHEBI:58247; formula C6H11O9P, charge -2; SMILES O=P([O-])([O-])OC[C@H]1O[C@@H](O)[C@H](O)[C@@H](O)[C@@H]1O
Reaction SMILES (left to right): O=P([O-])([O-])OC[C@H]1O[C@H](O)[C@H](O)[C@@H](O)[C@@H]1O>>O=P([O-])([O-])OC[C@H]1O[C@@H](O)[C@H](O)[C@@H](O)[C@@H]1O
Status: approved, chemically balanced.
Gene Ontology function: GO:0047938 glucose-6-phosphate 1-epimerase activity
Cross-references: EcoCyc GLUCOSE-6-PHOSPHATE-1-EPIMERASE-RXN; MetaCyc GLUCOSE-6-PHOSPHATE-1-EPIMERASE-RXN; KEGG R02739
Comment: This reaction can occur spontaneously.

Enzymes curated in Swiss-Prot (24 proteins, 23 organisms):
- Saccharomyces cerevisiae (strain ATCC 204508 / S288c) (Baker's yeast): PGI1, Glucose-6-phosphate isomerase (P12709; physiological direction left-to-right and right-to-left; experimental; PMID:1730590, PMID:6572382); YMR099C, Glucose-6-phosphate 1-epimerase (Q03161; experimental; PMID:16857670)
- Agaricus bisporus (White button mushroom): gpi1, Glucose-6-phosphate isomerase (Q711G1; physiological direction left-to-right and right-to-left; by similarity)
- Aspergillus oryzae (strain ATCC 42149 / RIB 40) (Yellow koji mold): pgiA, Glucose-6-phosphate isomerase (Q9HGZ2; physiological direction left-to-right and right-to-left; by similarity)
- Bos taurus (Bovine): GPI, Glucose-6-phosphate isomerase (Q3ZBD7; physiological direction left-to-right and right-to-left; by similarity)
- Candida albicans (strain SC5314 / ATCC MYA-2876) (Yeast): PGI1, Glucose-6-phosphate isomerase (P83780; physiological direction left-to-right and right-to-left; by similarity)
- Candida glabrata (strain ATCC 2001 / BCRC 20586 / JCM 3761 / NBRC 0622 / NRRL Y-65 / CBS 138) (Yeast) (Nakaseomyces glabratus): PGI1, Glucose-6-phosphate isomerase (Q6FRW1; physiological direction left-to-right and right-to-left; by similarity)
- Cenchrus ciliaris (Buffelgrass) (Pennisetum ciliare): Putative glucose-6-phosphate 1-epimerase (Q40784; by similarity)
- Cricetulus griseus (Chinese hamster) (Cricetulus barabensis griseus): GPI, Glucose-6-phosphate isomerase (P50309; physiological direction left-to-right and right-to-left; by similarity)
- Encephalitozoon cuniculi (strain GB-M1) (Microsporidian parasite): ECU05_0650, Glucose-6-phosphate isomerase (Q8SRY1; physiological direction left-to-right and right-to-left; by similarity)
- Eremothecium gossypii (strain ATCC 10895 / CBS 109.51 / FGSC 9923 / NRRL Y-1056) (Yeast) (Ashbya gossypii): PGI1, Glucose-6-phosphate isomerase (Q758L0; physiological direction left-to-right and right-to-left; by similarity)
- Escherichia coli (strain K12): yeaD, Putative glucose-6-phosphate 1-epimerase (P39173; by similarity)
- Haemophilus influenzae (strain ATCC 51907 / DSM 11121 / KW20 / Rd): HI_1317, Putative glucose-6-phosphate 1-epimerase (P44160; by similarity)
- Homo sapiens (Human): GPI, Glucose-6-phosphate isomerase (P06744; physiological direction left-to-right and right-to-left; by similarity)
- Kluyveromyces lactis (strain ATCC 8585 / CBS 2359 / DSM 70799 / NBRC 1267 / NRRL Y-1140 / WM37) (Yeast) (Candida sphaerica): RAG2, Glucose-6-phosphate isomerase (P12341; physiological direction left-to-right and right-to-left; by similarity)
- Macaca fascicularis (Crab-eating macaque) (Cynomolgus monkey): GPI, Glucose-6-phosphate isomerase (Q4R591; physiological direction left-to-right and right-to-left; by similarity)
- Mus musculus (Mouse): Gpi, Glucose-6-phosphate isomerase (P06745; physiological direction left-to-right and right-to-left; by similarity)
- Neurospora crassa (strain ATCC 24698 / 74-OR23-1A / CBS 708.71 / DSM 1257 / FGSC 987): pgi-1, Glucose-6-phosphate isomerase (Q7S986; physiological direction left-to-right and right-to-left; by similarity)
- Oryctolagus cuniculus (Rabbit): GPI, Glucose-6-phosphate isomerase (Q9N1E2; physiological direction left-to-right and right-to-left; by similarity)
- Pongo abelii (Sumatran orangutan) (Pongo pygmaeus abelii): GPI, Glucose-6-phosphate isomerase (Q5R4E3; physiological direction left-to-right and right-to-left; by similarity)
- Rattus norvegicus (Rat): Gpi, Glucose-6-phosphate isomerase (Q6P6V0; physiological direction left-to-right and right-to-left; by similarity)
- Salmonella typhimurium (strain LT2 / SGSC1412 / ATCC 700720): yeaD, Putative glucose-6-phosphate 1-epimerase (Q8ZPV9; by similarity)
- Schizosaccharomyces pombe (strain 972 / ATCC 24843) (Fission yeast): pgi1, Glucose-6-phosphate isomerase (P78917; physiological direction left-to-right and right-to-left; by similarity)
- Sus scrofa (Pig): GPI, Glucose-6-phosphate isomerase (P08059; physiological direction left-to-right and right-to-left; by similarity)

Literature: PMID:16857670, PMID:1730590, PMID:11946648
